EC 3.4.24.B19: i-AAA protease (BRENDA)
Reaction: proteolytic degradation of proteins
Class: Hydrolases > Acting on peptide bonds (peptidases) > Metalloendopeptidases
Synonyms: AAA protease, casein lytic proteinase XP, ClpXP, i-AAA Protease, IAP, IAP-1, M41.004, OSD1 protein, TAT-binding homolog 11, YME1, YME1 AAA protease, Yme1L, Yme1p

Protein:
- Neurospora crassa, Saccharomyces cerevisiae, Saccharomyces cerevisiae W303-1A, Podospora anserina, Saccharomyces cerevisiae BY4741, Caulobacter vibrioides, Saccharomyces cerevisiae BY4742 [Langer 2001, Weber 1996, Dunn 2006, Arnold 2006, Song 2007, Rainey 2006, Graef 2007, Weil 2011, Wang 2013, Rainbolt 2015, Gaspard 2015, Anand 2014, Schreiner 2012, Vass 2013, Spiller 2015, Rampello 2017]
- Yme1 constitutes the i-AAA protease; Saccharomyces cerevisiae [Leonhard 1999]
- enzyme belongs to the AAA protease family; Saccharomyces cerevisiae [Langer 2001]
- expressed from pRS314 vector [Graef 2006]
- in complex with m-AAA protease Yta12p, EC 3.4.24.B18, complex is termed i-AAA protease; Saccharomyces cerevisiae [Leonhard 1996]
- FTSH4 (O80983); Arabidopsis thaliana, Arabidopsis thaliana Col-0 [Opalinska 2018]
- YME1 (P32795); Saccharomyces cerevisiae [Boeckmann 2003, Fiumera 2009, Dunn 2008]
- Yme1l1 (O88967); Mus musculus [Sprenger 2019, Wai 2016, Consolato 2018]

Reaction and mechanism:
- proteolytic degradation of proteins (conserved metal-binding site HEXXH, selective degradation, mechanism); Saccharomyces cerevisiae [Leonhard 1996]
- proteolytic degradation of proteins (i-AAA protease shows overlapping substrate specificity with the m-AAA protease, enzyme degrades domains of substrate proteins exposed to the opposite membrane surface, active site contains the conserved motif HEXXH, a helical region is located at the extreme C-terminus of the subunit); Saccharomyces cerevisiae [Langer 2001]
- proteolytic degradation of proteins (mechanism, m-AAA protease shows overlapping substrate specificity with the i-AAA protease, intermolecular catalytic role of SRH domain at the C-terminus of the AAA domain); Neurospora crassa [Langer 2001]
- proteolytic degradation of proteins (mechanism, model, degradation of hydrophobic membrane-spanning segments of misfolded mitochodrial membrane proteins); Saccharomyces cerevisiae [Langer 2001]
- proteolytic degradation of proteins (substrate recognition mechanism model); Saccharomyces cerevisiae [Leonhard 1999]

Natural substrates and products:
- YME1L degradation involves the activity of the ATP-independent mitochondrial protease OMA1; Saccharomyces cerevisiae [Rainbolt 2015]
- Yme1 probably chaperones the folding and/or assembly of Oxa1-exported Cox2 (cytochrome c oxidase subunit) in the absence of Mrg1 or Mgr3; Saccharomyces cerevisiae [Fiumera 2009]
- Aim37 + H2O -> ?; Saccharomyces cerevisiae [Schreiner 2012]
- Cox2 + H2O -> ?; Saccharomyces cerevisiae [Schreiner 2012]
- DnaX + H2O -> ? (the enzyme partially degrades DnaX to produce stable fragments upon encountering a glycine-rich region adjacent to a structured domain); Caulobacter vibrioides [Vass 2013]
- Erv1 + H2O -> ?; Saccharomyces cerevisiae [Schreiner 2012]
- Fcj1 + H2O -> ?; Saccharomyces cerevisiae [Schreiner 2012]
- Mcs10 + H2O -> ?; Saccharomyces cerevisiae [Schreiner 2012]
- Mcs27 + H2O -> ?; Saccharomyces cerevisiae [Schreiner 2012]
- Mio10 + H2O -> ?; Saccharomyces cerevisiae [Schreiner 2012]
- Mos1 + H2O -> ?; Saccharomyces cerevisiae [Schreiner 2012]
- Mpm1 + H2O -> ?; Saccharomyces cerevisiae [Schreiner 2012]
- Nde1 + H2O -> ?; Saccharomyces cerevisiae [Schreiner 2012]
- OPA1 + H2O -> ? (YME1L cleaves OPA1 at S2); Saccharomyces cerevisiae [Anand 2014]
- prohibitin + H2O -> ?; Saccharomyces cerevisiae [Schreiner 2012]
- protein + H2O -> peptides (important role in the removal of non-assembled polypeptides from the inner membrane, inactivation of the enzyme is lethal, enzyme deficiency causes pleiotropic defects, including impaired respiration at high temperature and an aberrant mitochondrial morphology, required as a membrane-integrated quality control to facilitate protein folding and to ensure the selective removal of non-native polypeptides); Saccharomyces cerevisiae [Langer 2001]
- protein + H2O -> peptides (proteolytic activity of the i-AAA protease is required for the maintenance of mitochondrial function at high temperature, pointing to an important role in mitochondrial biogenesis); Saccharomyces cerevisiae [Leonhard 1996]
- protein + H2O -> peptides (quality control system to selectively remove non-assembled polypeptides and to prevent their possible deleterious accumulation in the membrane, enzyme is crucial for viability); Neurospora crassa [Langer 2001]
- protein + H2O -> peptides (the substrate binding region is mapped to the N-terminus of the AAA domain and is probably close to the membrane surface, degradation of membrane proteins, essentially required as a membrane-integrated quality control); Saccharomyces cerevisiae [Langer 2001]
- protein Cox2 + H2O -> ? (degradation of membrane protein, essentially required as a membrane-integrated quality control); Saccharomyces cerevisiae [Langer 2001]
- proteins + H2O -> peptides; Saccharomyces cerevisiae [Boeckmann 2003]
- receptor protein Atg32 + H2O -> ?; Saccharomyces cerevisiae [Wang 2013]
- unassembled cytochrome oxidase 2 -> ?; Saccharomyces cerevisiae [Leonhard 1999]
- unassembled gamma subunit of mitochondrial ATP-synthase + H2O -> ? (i.e. Atp3p); Saccharomyces cerevisiae [Weber 1996]
- unassembled subunit II of cytochrome oxidase + H2O -> ? (i.e. Cox2p); Saccharomyces cerevisiae [Weber 1996]
- Ups2 + H2O -> ?; Saccharomyces cerevisiae [Schreiner 2012]

Substrates and products:
- Yme1p degrades Tim10 more rapidly than Tim9, and loss of Tim10 is accelerated by disruption of conserved disulfide bonds within the substrate. An unstructured N-terminal region of Tim10 is necessary and sufficient to target the substrate to the protease through recognition of a short phenylalanine rich motif; Saccharomyces cerevisiae [Rampello 2017]
- does not cleave subunit 2 of cytochrome c oxidase; Neurospora crassa [Graef 2007]
- polynucleotide phosphorylase-dihydrofolate reductase is not a proteolytic substrate for Yme1; Saccharomyces cerevisiae [Rainey 2006]
- primary function of Tim9 is to protect Tim10 from degradation by Yme1 via assembly into the Tim9-Tim10 complex; Saccharomyces cerevisiae, Saccharomyces cerevisiae BY4742 [Spiller 2015]
- shedding model for availability of water molecules: enzyme shed solvent exposed loops or domains from membrane-embedded polypeptides, pulling model: binding of unfolded substrate protein segments together with ATP-dependent conformational changes in the enzyme can provide a plling force on membrane proteins, with the enzyme being embedded in the bilayer; Saccharomyces cerevisiae [Langer 2001]
- Cox2 + H2O -> ? [Graef 2006]
- hybrid protein of subunit 2 of cytochrome oxidase residues 1-74, mouse dihydrofolate reductase, and mitochondrial presequence, residues 1-66, of subunit 9 of the ATPase of Neurospora crassa + H2O -> 4 peptide fragments f1-f4 (in vitro import into the mitochondrion; product: product characterization); Saccharomyces cerevisiae [Leonhard 1996]
- KAENQKARFSDVHGC + H2O -> ?; Podospora anserina [Weil 2011]
- loosely folded Yta10(161)-dihydrofolate reductase + H2O -> ? (in vitro import into mitochondria, not intact wild-type dihydrofolate reductase); Saccharomyces cerevisiae [Leonhard 1999]
- membrane protein + H2O -> ? (proteolytic activity depends on the presence of hydrophobic amino acid residues at position 354 within the pore loop of Yme1) [Graef 2006]
- Nde1p + H2O -> ?; Saccharomyces cerevisiae [Dunn 2006]
- OPA1 + H2O -> ? (cleavage at protease site S2); Saccharomyces cerevisiae [Song 2007]
- OPA1 + H2O -> ? (substrate is a dynamin-like GTPase); Mus musculus [Consolato 2018]
- polynucleotide phosphorylase + H2O -> ? (Yme1 is required for PNPase assembly in the intermembrane space); Saccharomyces cerevisiae [Rainey 2006]
- protein + H2O -> peptides (ATP hydrolysis causes conformational changes, regulates the accessibility of the proteolytic sites and trigger unfolding of substrate polypeptides, substrate recognition and binding to the enzymes ATPase domain is crucial for proteolytic function against unfolded membrane protein substrates; product: product peptides are released directly into the intermembrane space); Saccharomyces cerevisiae [Langer 2001]
- protein + H2O -> peptides (activity depends on oligomerisation); Neurospora crassa [Langer 2001]
- protein + H2O -> peptides (enzyme probably forms a pore-like structure facilitating the transport of hydrophilic parts of the substrate protein during its extraction, limited substrate recognition, 25 amino acids of the substrate exposed to the solvent are sufficient for the enzyme to bind via its AAA domain; product: product peptides are released directly into the intermembrane space); Saccharomyces cerevisiae [Langer 2001]
- residues 1-74 of subunit 2 of cytochrome oxidase + H2O -> ? (two-step procedure, in vitro import into the mitochondrion); Saccharomyces cerevisiae [Leonhard 1996]
- subunit 2 of cytochrome c oxidase + H2O -> ?; Saccharomyces cerevisiae [Graef 2007]
- Tim10 + H2O -> ? (i.e. translocase of inner membrane 10); Saccharomyces cerevisiae, Saccharomyces cerevisiae BY4742 [Spiller 2015, Rampello 2017]
- Tim17-2 + H2O -> ? (substrate is an essential component of the mitochondrial TIM17:23 translocase); Arabidopsis thaliana, Arabidopsis thaliana Col-0 [Opalinska 2018]
- Tim9 + H2O -> ? (i.e. translocase of inner membrane 9); Saccharomyces cerevisiae, Saccharomyces cerevisiae BY4742 [Spiller 2015, Rampello 2017]
- Yta10(1-161)-DHFRmut + H2O -> ? [Graef 2006]
- Yta10(161)-DHFRmut + H2O -> ?; Saccharomyces cerevisiae [Dunn 2006]

Cofactors:
- no activity with beta-gamma-imidoadenosine 5'-phosphate, i.e. AMP-PNP; Saccharomyces cerevisiae [Leonhard 1999]
- ATP; Saccharomyces cerevisiae [Rainbolt 2015]
- ATP (ATP binding is not necessary for enzyme assembly, enzyme contains conserved Walker-type ATPase domain of approximately 230 amino acids, dependent on, hydrolysis induces conformational changes); Saccharomyces cerevisiae [Langer 2001]
- ATP (dependent); Saccharomyces cerevisiae, Neurospora crassa [Graef 2007]
- ATP (dependent on); Saccharomyces cerevisiae [Leonhard 1996, Leonhard 1999]
- ATP (dependent on, enzyme contains an ATPase domain with a Walker-type P-loop typical for the AAA protease family); Neurospora crassa [Langer 2001]
- ATP (dependent on, enzyme contains an ATPase domain with a Walker-type P-loop typical for the AAA protease family, hydrolysis induces conformational changes of the AAA domain driving substrate unfolding and dislocation from the membrane); Saccharomyces cerevisiae [Langer 2001]
- ATP (required, contains ATP-binding site spanning from residues 316 to 328, GVLLTGPPGTGKT); Saccharomyces cerevisiae [Weber 1996]

Metals and ions:
- a consensus metal-binding site represents the proteolytic centre, metallopeptidase of the M41 family; Neurospora crassa [Langer 2001]
- conserved metal-binding motif HEXGH at the proteolytic centre; Saccharomyces cerevisiae [Langer 2001]
- Zn2+ (dependent on); Saccharomyces cerevisiae [Langer 2001]
- Zn2+ (dependent on, 2 zinc ligands are the conserved His540 and His546); Saccharomyces cerevisiae [Weber 1996]

Activators (+):
- Mgr1p (Mgr3p and Mgr1p can bind substrate even in the absence of Yme1p, and both proteins are needed for maximal binding of an unfolded substrate by the i-AAA complex. Mgr3p and Mgr1p function together in an adaptor complex that seems to help target substrates to the i-AAA protease for degradation); Saccharomyces cerevisiae [Dunn 2008]
- Mgr3p (Mgr3p and Mgr1p can bind substrate even in the absence of Yme1p, and both proteins are needed for maximal binding of an unfolded substrate by the i-AAA complex. Mgr3p and Mgr1p function together in an adaptor complex that seems to help target substrates to the i-AAA protease for degradation); Saccharomyces cerevisiae [Dunn 2008]

Inhibitors (-):
- no inhibition by prohibitin; Saccharomyces cerevisiae [Langer 2001]
- deoxycholate; Saccharomyces cerevisiae [Weber 1996]
- EDTA (strong); Saccharomyces cerevisiae [Leonhard 1996]
- methotrexate (inhibits binding of the protein substrate to the enzyme's AAA domain); Saccharomyces cerevisiae [Leonhard 1999]
- o-phenanthroline (strong); Saccharomyces cerevisiae [Leonhard 1996]
- proteinase K; Saccharomyces cerevisiae [Weber 1996]

Function:
- malfunction (a IAP deletion strain is neither impaired in viability, nor does it show any changes in morphology under standard growth conditions (20°C) but shows increased lifespan and is sensitive to elevated temperature (37°C). Deletion of IAP affects the composition of the mitochondrial respiratory chain complexes); Podospora anserina [Weil 2011]
- malfunction (mutations in the catalytic subunit of the i-AAA protease complex cause an elevated rate of mitochondrial turnover. Inactivation of the enzyme results in a slight increase in H2O2 sensitivity; while inactivation of both TAZ1 and YME1 together results in a dramatic increase in H2O2 sensitivity); Saccharomyces cerevisiae [Gaspard 2015]
- metabolism (constitutive OPA1 cleavage by YME1L and OMA1 at two distinct sites leads to the accumulation of both long and short forms of OPA1 and maintains mitochondrial fusion); Saccharomyces cerevisiae [Anand 2014]
- physiological function (YME1L-deficient mice manifest ocular dysfunction with microphthalmia and cataracts and develop deficiencies in locomotor activity due to specific degeneration of spinal cord axons, which relay proprioceptive signals from the hind limbs to the cerebellum. Mitochondrial fragmentation occurs throughout the nervous system and does not correlate with the degenerative phenotype. Deletion of metalloendopeptidase Oma1 restores tubular mitochondria but deteriorates axonal degeneration in the absence of YME1L); Mus musculus [Sprenger 2019]
- physiological function (Yme1 has a folding assistant function for dihydrofolate reductase in the intermembrane space, in addition to its proteolytic function, in the protein homeostasis of mitochondria); Saccharomyces cerevisiae [Schreiner 2012]
- physiological function (abundance of the Tim17-2 protein, an essential component of the TIM17:23 translocase, is directly controlled by the proteolytic activity of FTSH4. Plants that are lacking functional FTSH4 protease display a significantly enhanced capacity of preprotein import through the TIM17:23-dependent pathway); Arabidopsis thaliana [Opalinska 2018]
- physiological function (both m-AAA and i-AAA complexes coordinately regulate OMA1 processing and turnover, and consequently control which OPA1 isoforms are present); Mus musculus [Consolato 2018]
- physiological function (mice lacking YME1L in the nervous system manifest ocular dysfunction with microphthalmia and cataracts and develop deficiencies in locomotor activity due to specific degeneration of spinal cord axons. Mitochondrial fragmentation occurs throughout the nervous system and does not correlate with the degenerative phenotype. Deletion of metalloprotease Oma1 restores tubular mitochondria but deteriorates axonal degeneration in the absence of YME1L); Mus musculus [Sprenger 2019]
- physiological function (stress-induced YME1L degradation attenuates protective regulation of mitochondrial proteostasis and promotes cellular death in response to oxidative stress); Saccharomyces cerevisiae [Rainbolt 2015]
- physiological function (the mitochondrial i-AAA protease Yme1 mediates Atg32 processing and is required for mitophagy. The enzyme regulates the Atg32-Atg11 interaction); Saccharomyces cerevisiae [Wang 2013]
- physiological function (the protease Yme1 is required for efficient mitophagy in the absence of tafazzin. The catalytic subunit of the i-AAA protease complex is responsible for degradation of unfolded or misfolded mitochondrial gene products and also has a role in intermembrane space protein folding); Saccharomyces cerevisiae [Gaspard 2015]

Localisation:
- inner membrane; Saccharomyces cerevisiae [Graef 2006, Dunn 2006]
- membrane (inner membrane); Saccharomyces cerevisiae [Arnold 2006]
- mitochondrial inner membrane; Saccharomyces cerevisiae, Neurospora crassa [Weber 1996, Graef 2007, Fiumera 2009, Dunn 2008]
- mitochondrial inner membrane (integral, a large domain is exposed to the intermembrane space); Saccharomyces cerevisiae [Leonhard 1996]
- mitochondrial inner membrane (integral, catalytic site facing the intermembrane space); Saccharomyces cerevisiae, Neurospora crassa [Langer 2001]
- mitochondrial inner membrane (only subunit type Yme1p spans the membrane once, integral, catalytic site facing the inter membrane space); Saccharomyces cerevisiae [Langer 2001]
- mitochondrial inner membrane (outer surface of); Saccharomyces cerevisiae [Leonhard 1999]
- mitochondrial membrane; Saccharomyces cerevisiae [Wang 2013, Gaspard 2015, Anand 2014]
- mitochondrial membrane (inner mitochondrial membrane); Saccharomyces cerevisiae [Rainbolt 2015]
- mitochondrion; Saccharomyces cerevisiae, Neurospora crassa, Mus musculus, Arabidopsis thaliana [Langer 2001, Leonhard 1996, Leonhard 1999, Graef 2006, Rainey 2006, Schreiner 2012, Sprenger 2019, Opalinska 2018]
- mitochondrion (Yme1p is associated with the Mgr1 protein in mitochondria); Saccharomyces cerevisiae [Dunn 2006]
- mitochondrion (inner mitochondrial membrane, oriented toward the intermembrane space); Podospora anserina [Weil 2011]
- mitochondrion (mitochondrial intermembrane space); Saccharomyces cerevisiae [Spiller 2015]
- mitochondrion (stomatin-like protein localizes to the mitochondrial inner membrane and anchors a large protease complex composed of the rhomboid protease PARL and the i-AAA protease YME1L. Association with SLP2 in the SPY complex regulates PARL-mediated processing of PTEN-induced kinase PINK1 and the phosphatase PGAM5 in mitochondria); Mus musculus [Wai 2016]
- mitochondrion (tightly associated with the inner mitochondrial membrane, oriented with the bulk of the protein facing the matrix); Saccharomyces cerevisiae [Weber 1996]

Source tissue:
- fibroblast; Mus musculus [Wai 2016]

Variants:
- N-terminal AAA-domain fragment, expressed in Escherichia coli, is sufficient for substrate binding, but the efficiency is reduced by 5fold compared to the wild-type enzyme; Saccharomyces cerevisiae [Leonhard 1999]
- construction of inactive mutant by site-directed mutagenesis in the ATP and Zn2+ binding domains, inactivation of the enzyme causes several distinct phenotypes: an increased rate of DNA escape from mitochondria, temperature-sensitive growth on nonfermentable carbon sources, extremely slow growth when mitochondrial DNA is completely absent from the cell, and altered morphology of the mitochondrial compartment; Saccharomyces cerevisiae [Weber 1996]
- inactivation of the enzyme causes pleiotropic defects, including impaired respiration and aberrant mitochondrial morphology; Saccharomyces cerevisiae [Langer 2001]
- mutants of Yme1, which harbour aromatic, aliphatic, polar and charged residues at position 354 of Yme1, accumulate at similar levels in mitochondria as wild type, when expressed in deltayme1 yeast strain under the control of the endogenous Yme1 promoter, whereas deltayme1 cells do not grow on non-fermentable carbon sources at elevated temperature. Cell growth is restored upon expression of wild type Yme1 harbouring a tyrosine residue at position 354. Replacement by phenylalanine or tryptophan does not impair cell growth under these conditions. The introduction of aliphatic residues allows cell growth to a different extent, improved cell growth with increasing hydrophobicity of the aliphatic amino acids, polar or charged amino acid residues do not support respiratory growth [Graef 2006]
- mutation in the Walker A- or Walker B-motif within the AAA domain strongly impairs the association of newly synthesized Cox2 with Yme1 [Graef 2006]
- yme1delta mutant with Nde1p-HA turnover defect, mgr1delta yme1delta double mutant indistinguishable from the yme1delta mutant; Saccharomyces cerevisiae [Dunn 2006]
- E540Q (inactive); Podospora anserina [Weil 2011]
- E541Q (efficiently precipitates Yta10(1-161)-DHFRmut) [Graef 2006]
- E541Q (point mutation, inactive); Saccharomyces cerevisiae [Leonhard 1999]
- E541Q (proteolytically inactive); Saccharomyces cerevisiae [Graef 2007]
- E541Q (site-directed mutagenesis, exchange in the active site, no complementation of deficient mutant cell DELTAyme1); Saccharomyces cerevisiae [Leonhard 1996]
- H486Y (inactive); Arabidopsis thaliana [Opalinska 2018]
- K327R (point mutation at the ATP-binding site, catalytically inactive); Saccharomyces cerevisiae [Leonhard 1999]
- Y354S (weak activity against Cox2, precipitates Yta10(1-161)-DHFRmut) [Graef 2006]
- Y354T (weak activity against Cox2) [Graef 2006]
- Y354W (fully restored respiratory growth, only partial activity against Cox2) [Graef 2006]

Subunits:
- ATP binding is not necessary for enzyme assembly; Saccharomyces cerevisiae [Langer 2001]
- activity depends on oligomerisation, the enzyme consists of an AAA domain, providing chaperone-like properties and binding to the unfolded, solvent-exposed domains of the substrate protein, a proteolytic doamin, and a Walker-type P-loop ATPase domain, subunits span the membrane once; Neurospora crassa [Langer 2001]
- cooperative interactions between subunits might increase the affinity of assembled Yme1 in vivo; Saccharomyces cerevisiae [Leonhard 1999]
- the enzyme consists of a AAA domain, providing chaperone-like properties and binding at its N-terminus to the unfolded, solvent-exposed domains of the substrate protein, a proteolytic doamin, and a Walker-type P-loop ATPase domain, single subunit type Yme1p contains 1 transmembrane segment; Saccharomyces cerevisiae [Langer 2001]
- x * 70000-80000, subunit Yme1p; Saccharomyces cerevisiae [Langer 2001]
- x * 71000, mature protein, calculated from amino acid sequence; Podospora anserina [Weil 2011]
- oligomer (homooligomeric, 1 subunit type Yme1p); Saccharomyces cerevisiae [Langer 2001]
- oligomer (x * 70000-80000, homooligomeric); Neurospora crassa [Langer 2001]

Molecular weight:
- 71000 Da (x * 71000, mature protein, calculated from amino acid sequence); Podospora anserina [Weil 2011]

Temperature optimum:
- 25 °C (assay at); Saccharomyces cerevisiae [Leonhard 1996, Leonhard 1999]

Stability:
- YME1L is a stress-sensitive mitochondrial protease that is rapidly degraded in response to acute oxidative (0.2 mM H2O2) stress; Saccharomyces cerevisiae [Rainbolt 2015]

Cloning:
- expressed in deltayme1 yeast strain [Graef 2006]
- expressed in Mus musculus; Saccharomyces cerevisiae [Anand 2014]
- expressed in SHSY5Y cells; Saccharomyces cerevisiae [Rainbolt 2015]
- expression of N-terminal residues 250-313 of the AAA domain as GST-fusion protein in Escherichia coli; Saccharomyces cerevisiae [Leonhard 1999]
- expression of wild-type and mutant E41Q in deficient mutant cell DELTAyme1, complementation only by the wild-type; Saccharomyces cerevisiae [Leonhard 1996]
- expression of wild-type enzyme in Escherichia coli strain DH5alpha, expression of deletion mutant in Escherichia coli strain BMH 71-18 mut S; Saccharomyces cerevisiae [Weber 1996]

Purification:
- Ni-NTA agarose column chromatography; Saccharomyces cerevisiae [Schreiner 2012]
- partial; Saccharomyces cerevisiae [Weber 1996]
- purification of recombinant GST-fusion AAA-domain N-terminal fragment from Escherichia coli; Saccharomyces cerevisiae [Leonhard 1999]

Application:
- Yme1p and Mgr1 are both members of the i-AAA-complex; Saccharomyces cerevisiae [Dunn 2006]
- degradation (essential function of the central pore loop for the ATP-dependent translocation of membrane proteins into a proteolytic cavity formed by AAA protease) [Graef 2006]

Names used:
- AAA protease; Saccharomyces cerevisiae [Leonhard 1996, Weber 1996]
- casein lytic proteinase XP; Caulobacter vibrioides [Vass 2013]
- ClpXP; Caulobacter vibrioides [Vass 2013]
- FtsH4; Arabidopsis thaliana [Opalinska 2018]
- i-AAA Protease; Saccharomyces cerevisiae [Fiumera 2009, Dunn 2008]
- IAP; Podospora anserina [Weil 2011]
- IAP-1; Neurospora crassa [Graef 2007]
- M41.004 (Merops-ID); Saccharomyces cerevisiae, Neurospora crassa [Boeckmann 2003, Langer 2001, Leonhard 1996, Weber 1996, Leonhard 1999]
- OSD1 protein; Saccharomyces cerevisiae [Boeckmann 2003]
- TAT-binding homolog 11; Saccharomyces cerevisiae [Boeckmann 2003]
- YME1; Saccharomyces cerevisiae [Boeckmann 2003, Leonhard 1996, Leonhard 1999, Graef 2006, Arnold 2006, Rainey 2006, Graef 2007, Fiumera 2009, Wang 2013, Gaspard 2015, Schreiner 2012, Spiller 2015]
- YME1 AAA protease; Saccharomyces cerevisiae [Leonhard 1999]
- Yme1L; Saccharomyces cerevisiae, Mus musculus [Song 2007, Rainbolt 2015, Anand 2014, Sprenger 2019, Wai 2016]
- Yme1p; Saccharomyces cerevisiae [Langer 2001, Weber 1996, Dunn 2006]

References:
[Boeckmann 2003] Boeckmann, B.; Bairoch, A.; Apweiler, R.; Blatter, M.C.; Estreicher, A.; Gasteiger, E.; Martin M.J.; Michoud, K.; O'Donovan, C.; Phan, I.; Pilbout, S.; Schneider, M. The SWISS-PROT protein knowledgebase and its supplement TrEMBL (2003), Nucleic Acids Res., 31, 365-370.
[Langer 2001] Langer, T.; Kaser, M.; Klanner, C.; Leonhard, K. AAA proteases of mitochondria: quality control of membrane proteins and regulatory functions during mitochondrial biogenesis (2001), Biochem. Soc. Trans., 29, 431-436.
[Leonhard 1996] Leonhard, K.; Herrmann, J.M.; Stuart, R.A.; Mannhaupt, G.; Neupert, W.; Langer, T. AAA proteases with catalytic sites on opposite membrane surfaces comprise a proteolytic system for the ATP-dependent degradation of inner membrane proteins in mitochondria (1996), EMBO J., 15, 4218-4229.
[Weber 1996] Weber, E.R.; Hanekamp, T.; Thorsness, P.E. Biochemical and functional analysis of the YME1 gene product, an ATP and zinc-dependent mitochondrial protease from S. cerevisiae (1996), Mol. Biol. Cell, 7, 307-317.
[Leonhard 1999] Leonhard, K.; Stiegler, A.; Neupert, W.; Langer, T. Chaperone-like activity of the AAA domain of the yeast Yme1 AAA protease (1999), Nature, 398, 348-351.
[Graef 2006] Graef, M.; Langer, T. Substrate specific consequences of central pore mutations in the i-AAA protease Yme1 on substrate engagement (2006), J. Struct. Biol., 156, 101-108.
[Dunn 2006] Dunn, C.D.; Lee, M.S.; Spencer, F.A.; Jensen, R.E. A genomewide screen for petite-negative yeast strains yields a new subunit of the i-AAA protease complex (2006), Mol. Biol. Cell, 17, 213-226.
[Arnold 2006] Arnold, I.; Wagner-Ecker, M.; Ansorge, W.; Langer, T. Evidence for a novel mitochondria-to-nucleus signalling pathway in respiring cells lacking i-AAA protease and the ABC-transporter Mdl1 (2006), Gene, 367, 74-88.
[Song 2007] Song, Z.; Chen, H.; Fiket, M.; Alexander, C.; Chan, D.C. OPA1 processing controls mitochondrial fusion and is regulated by mRNA splicing, membrane potential, and Yme1L (2007), J. Cell Biol., 178, 749-755.
[Rainey 2006] Rainey, R.N.; Glavin, J.D.; Chen, H.W.; French, S.W.; Teitell, M.A.; Koehler, C.M. A new function in translocation for the mitochondrial i-AAA protease Yme1: import of polynucleotide phosphorylase into the intermembrane space (2006), Mol. Cell. Biol., 26, 8488-8497.
[Graef 2007] Graef, M.; Seewald, G.; Langer, T. Substrate recognition by AAA+ ATPases: distinct substrate binding modes in ATP-dependent protease Yme1 of the mitochondrial intermembrane space (2007), Mol. Cell. Biol., 27, 2476-2485.
[Fiumera 2009] Fiumera, H.L.; Dunham, M.J.; Saracco, S.A.; Butler, C.A.; Kelly, J.A.; Fox, T.D. Translocation and assembly of mitochondrially coded Saccharomyces cerevisiae cytochrome c oxidase subunit Cox2 by Oxa1 and Yme1 in the absence of Cox18 (2009), Genetics, 182, 519-528.
[Dunn 2008] Dunn, C.D.; Tamura, Y.; Sesaki, H.; Jensen, R.E. Mgr3p and Mgr1p are adaptors for the mitochondrial i-AAA protease complex (2008), Mol. Biol. Cell, 19, 5387-5397.
[Weil 2011] Weil, A.; Luce, K.; Droese, S.; Wittig, I.; Brandt, U.; Osiewacz, H.D. Unmasking a temperature-dependent effect of the P. anserina i-AAA protease on aging and development (2011), Cell Cycle, 10, 4280-4290.
[Wang 2013] Wang, K.; Jin, M.; Liu, X.; Klionsky, D.J. Proteolytic processing of Atg32 by the mitochondrial i-AAA protease Yme1 regulates mitophagy (2013), Autophagy, 9, 1828-1836.
[Rainbolt 2015] Rainbolt, T.K.; Saunders, J.M.; Wiseman, R.L. YME1L degradation reduces mitochondrial proteolytic capacity during oxidative stress (2015), EMBO Rep., 16, 97-106.
[Gaspard 2015] Gaspard, G.J.; McMaster, C.R. The mitochondrial quality control protein Yme1 is necessary to prevent defective mitophagy in a yeast model of Barth syndrome (2015), J. Biol. Chem., 290, 9284-9298.
[Anand 2014] Anand, R.; Wai, T.; Baker, M.J.; Kladt, N.; Schauss, A.C.; Rugarli, E.; Langer, T. The i-AAA protease YME1L and OMA1 cleave OPA1 to balance mitochondrial fusion and fission (2014), J. Cell Biol., 204, 919-929.
[Schreiner 2012] Schreiner, B.; Westerburg, H.; Forne, I.; Imhof, A.; Neupert, W.; Mokranjac, D. Role of the AAA protease Yme1 in folding of proteins in the intermembrane space of mitochondria (2012), Mol. Biol. Cell, 23, 4335-4346.
[Vass 2013] Vass, R.H.; Chien, P. Critical clamp loader processing by an essential AAA+ protease in Caulobacter crescentus (2013), Proc. Natl. Acad. Sci. USA, 110, 18138-18143.
[Spiller 2015] Spiller, M.; Guo, L.; Wang, Q.; Tran, P.; Lu, H. Mitochondrial Tim9 protects Tim10 from degradation by the protease Yme1 (2015), Biosci. Rep., 35, e00193 .
[Sprenger 2019] Sprenger, H.; Wani, G.; Hesseling, A.; Koenig, T.; Patron, M.; MacVicar, T.; Ahola, S.; Wai, T.; Barth, E.; Rugarli, E.; Bergami, M.; Langer, T. Loss of the mitochondrial i-AAA protease YME1L leads to ocular dysfunction and spinal axonopathy (2019), EMBO Mol. Med., 11, e9288 .
[Wai 2016] Wai, T.; Saita, S.; Nolte, H.; Mueller, S.; Koenig, T.; Richter-Dennerlein, R.; Sprenger, H.G.; Madrenas, J.; Muehlmeister, M.; Brandt, U.; Krueger, M.; Langer, T. The membrane scaffold SLP2 anchors a proteolytic hub in mitochondria containing PARL and the i-AAA protease YME1L (2016), EMBO Rep., 17, 1844-1856 .
[Opalinska 2018] Opalinska, M.; Parys, K.; Murcha, M.W.; Janska, H. The plant i-AAA protease controls the turnover of an essential mitochondrial protein import component (2018), J. Cell Sci., 131, jcs200733 .
[Consolato 2018] Consolato, F.; Maltecca, F.; Tulli, S.; Sambri, I.; Casari, G. m-AAA and i-AAA complexes coordinate to regulate OMA1, the stress-activated supervisor of mitochondrial dynamics (2018), J. Cell Sci., 131, jcs213546 .
[Rampello 2017] Rampello, A.J.; Glynn, S.E. Identification of a degradation signal sequence within substrates of the mitochondrial i-AAA protease (2017), J. Mol. Biol., 429, 873-885 .